Text mining of the figure suggests these Homo sapiens genes: GSC, BRD1, NCALD, TP53, MIR7150, TRIM39, TRIM9, WDR4, ZEB2, TWIST2, MBD6

Caption: (A) The four candidate genes were associated with TP53. (B) From the cancer invasion network, RECK—indicated by a purple circle—is a potential gene associated with cancer invasion. (C) From the cancer metastasis network, RECK and ZEB2—indicated by purple circles—play critical roles in cancer metastasis. (D) From the urogenital cancer network, RECK and ZEB2—indicated by purple circles—were demonstrated to be involved in urogenital cancer pathways.
Paper: Identification of potential genes in upper tract urothelial carcinoma using next-generation sequencing with bioinformatics and in vitro analyses. Hsiang-Ying Lee, et al. PeerJ. 2021;9:e11343. PMC8086570, Figure 5
Pathway figure: Identification of potential genes in upper tract urothelial carcinoma using next-generation sequencing with bioinformatics and in vitro analyses
